Other E3s and DUBs in NAFLD
The role of ubiquitination and deubiquitination in the pathogenesis of non-alcoholic fatty liver disease. Lihui Zhang, et al. Front Immunol. 2025;16(NA). PMC12021615, F4

The role of other E3s and DUBs in NAFLD. (1) FASN may activate hepatic lipid synthesis, SNX8 can recruit the E3 ubiquitin ligase TRIM28 to degrade FASN protein, and TRIM56 can also trigger FASN proteasomal pathway degradation, slowing the progression of NAFLD. (2) Kindlin-2 can bind to Foxo1 and inhibit Skp2 mediated ubiquitination of Foxo1 protein, enhancing its protein stability and leading to hepatic steatosis. (3) Acly is an enzyme that facilitates the biosynthesis of fatty acids. Hrd1, an E3 ubiquitin ligase, ubiquitinates and degrades Acly, which inhibits liver fat synthesis. Other research has found that overexpression of Hrd1 worsens hepatic steatosis, inflammation, and fibrosis. The E3 ubiquitin ligase RNF5 can ubiquitinate and degrade Hrd1, slowing the progression of NASH. (4) USP15 deubiquitinates FABPs and Perilipins, increasing their stability and promoting liver lipid accumulation. (5) E3 ubiquitin ligase Ubr1 improves hepatic steatosis by degrading Plin2. When essential amino acids are deficient, Ubr1 becomes inactive, and increased Plin2 protein levels limit liver lipolysis, resulting in NAFLD in lean individuals. (6) The E3 ubiquitin ligase UBE3A can enhance proteasome-mediated degradation of PDHA1 and ACAT1 via ubiquitination, while also inhibiting glycolysis and lipid synthesis. (7) The E3 ubiquitin ligase MDM2 enhances proteasome-mediated degradation of HSF1 via ubiquitination, decreasing its inhibitory impact on NLRP3 and activating NLRP3 inflammasomes. (8) MDM2 promotes proteasome-mediated degradation of ALR via ubiquitination, whereas USP36 deubiquitinates ALR. The imbalance between ubiquitination and deubiquitination of ALR causes severe degradation, and ALR depletion is a major exacerbating factor in the progression of NASH-HCC. (9) The deubiquitinase RPN11 stabilizes METTL3, increases m6A modification and ACSS3 expression, upregulates lipid metabolism genes via histone acetylation to generate acetyl CoA, and promotes liver lipid accumulation, IR, and inflammation

Possible Homo sapiens genes, matched automatically to the figure's text: TRIM56, FASN, FOXO1, SKP2, ACLY, USP15, PDHA1, ACAT1, HSF1, MDM2, USP36, NLRP3, ACSS3
